Organism: Homo sapiens

Receptors in cell-cell communication lists:
1. ITGA10+ITGB1: listed by CellChatDB (via LIANA), CellChatDB v2, CellPhoneDB (via LIANA), ICELLNET (via LIANA), LIANA consensus, OmniPath ligrecextra; COLLAGEN signalling; ecm-receptor; KEGG: hsa04512; PMID 15147720, 21421911, 16988024, 26857815
2. ITGA11+ITGB1: listed by CellChatDB (via LIANA), CellChatDB v2, CellPhoneDB (via LIANA), ICELLNET (via LIANA), LIANA consensus, OmniPath ligrecextra; COLLAGEN signalling; ecm-receptor; KEGG: hsa04512; PMID 15147720, 21421911, 16988024, 26857815
3. ITGA2+ITGB1: listed by CellChatDB (via LIANA), CellChatDB v2, CellPhoneDB (via LIANA), ICELLNET (via LIANA), LIANA consensus, OmniPath ligrecextra; COLLAGEN signalling; ecm-receptor; KEGG: hsa04512; PMID 15147720, 21421911, 16988024, 26857815
4. ITGA1+ITGB1: listed by CellChatDB (via LIANA), CellChatDB v2, CellPhoneDB (via LIANA), ICELLNET (via LIANA), LIANA consensus; COLLAGEN signalling; ecm-receptor; KEGG: hsa04512
5. CD44 (CD44 antigen): listed by CellChatDB (via LIANA), CellChatDB v2, LIANA consensus, OmniPath ligrecextra; COLLAGEN signalling; ecm-receptor; KEGG: hsa04512
6. GP6 (Platelet glycoprotein VI): listed by CellChatDB (via LIANA), CellChatDB v2, LIANA consensus, OmniPath ligrecextra; COLLAGEN signalling; ecm-receptor; KEGG: hsa04512
7. ITGA3+ITGB1: listed by CellChatDB (via LIANA), CellChatDB v2, LIANA consensus, OmniPath ligrecextra; COLLAGEN signalling; ecm-receptor; KEGG: hsa04512
8. ITGA9+ITGB1: listed by CellChatDB (via LIANA), CellChatDB v2, LIANA consensus, OmniPath ligrecextra; COLLAGEN signalling; ecm-receptor; KEGG: hsa04512
9. ITGAV+ITGB8: listed by CellChatDB (via LIANA), CellChatDB v2, LIANA consensus, OmniPath ligrecextra; COLLAGEN signalling; ecm-receptor; KEGG: hsa04512
10. SDC1 (Syndecan-1): listed by CellChatDB (via LIANA), CellChatDB v2, LIANA consensus, OmniPath ligrecextra; COLLAGEN signalling; ecm-receptor; KEGG: hsa04512
11. SDC4 (Syndecan-4): listed by CellChatDB (via LIANA), CellChatDB v2, OmniPath ligrecextra; COLLAGEN signalling; ecm-receptor; KEGG: hsa04512
12. ITGB1+ITGA1: listed by CellPhoneDB v5, ICELLNET v2; Adhesion by Collagen/Integrin; adhesion-adhesion; ECM interaction: COL; PMID 15147720, 26857815, 16988024, 21421911
13. ITGB1+ITGA10: listed by CellPhoneDB v5, ICELLNET v2; Adhesion by Collagen/Integrin; adhesion-adhesion; ECM interaction: COL; PMID 15147720, 26857815, 16988024, 21421911
14. ITGB1+ITGA11: listed by CellPhoneDB v5, ICELLNET v2; Adhesion by Collagen/Integrin; adhesion-adhesion; ECM interaction: COL; PMID 15147720, 26857815, 16988024, 21421911
15. ITGB1+ITGA2: listed by CellPhoneDB v5, ICELLNET v2; Adhesion by Collagen/Integrin; adhesion-adhesion; ECM interaction: COL; PMID 15147720, 26857815, 16988024, 21421911
16. DDR1 (Epithelial discoidin domain-containing receptor 1): listed by ICELLNET v2; ECM interaction: COL; PMID 16626936, 9659900
17. ITGA1 (Integrin alpha-1): listed by NicheNet v2
18. ITGA10 (Integrin alpha-10): listed by NicheNet v2
19. ITGA11 (Integrin alpha-11): listed by NicheNet v2
20. ITGA2 (Integrin alpha-2): listed by NicheNet v2
21. ITGB1 (Integrin beta-1): listed by NicheNet v2

Ligand: COL6A5
Protein name: Collagen alpha-5(VI) chain